# C1b-C2x:O2b+*-*+C2y:C2b-C2x; C2b-C2x:*-*:C1b+C2c-C2x+C2y; C2b-C2y:*-C2x:C1b+C2c-C1x+C1c; C2c-C1c:*-*:C1a+C1b+C2b-C1a+C1b+C2y; C2c-C2y:*-*:C1a+C1b+C2b-C1a+C1x+C2x
KEGG reaction class RC02786 (atom-type changes at the reaction centre, the different atoms and the matched atoms)

[Substrate-product pairs]
- trans,trans-Farnesyl diphosphate / gamma-Curcumene

[Reactions]
- trans,trans-Farnesyl diphosphate <=> gamma-Curcumene + Diphosphate (R09894)
